SOX3 regulates antiviral immunity via the AKT1-PTEN pathway
RNA and ChIP-sequencing analysis reveals SOX3 suppresses antiviral innate immunity through the AKT1-PTEN signaling axis. Tanzeel Yousaf, et al. Virol Sin. 2025 Dec;40(6). PMC12826982, F8

SOX3 regulates antiviral immunity via the AKT1-PTEN pathway. In the mock condition (left), SOX3 fails to activate AKT1, keeping PTEN active. Upon viral infection (right), SOX3 activates AKT1, inactivates PTEN, and disrupts IRF3 translocation, resulting in reduced IFN-β and ISG expression

Text mining of the figure suggests these Homo sapiens genes: PTEN, IRF3, SOX3
